PAU20 (SGD:S000005521)
Organism: Saccharomyces cerevisiae S288C
Type: Gene Ontology causal activity model

Annotated activities:
- PAU20 has no recorded molecular function [no data found: GO_REF:0000015]
- PAU20 has no recorded biological process [no data found: GO_REF:0000015]
Other statements:
- PAU20 (located in fungal-type vacuole) [high throughput direct assay: PMID 26928762]